Organism: Caenorhabditis elegans

Receptors in cell-cell communication lists:
vab-1 (Ephrin receptor 1): listed by Armingol 2022; Eph receptor signaling; membrane-bound; Ephrin to EphR; literature supported

Ligand: efn-3